Curated chemical-gene interactions, Comparative Toxicogenomics Database
Organism: Homo sapiens

The compound results in decreased expression of mRNA:
- BECN1, CASP8, RIPK1 (PMID 26688254)
- CDKN1A, TP53 (PMID 28718371)

The compound metabolite results in decreased activity of protein:
- ACHE (PMID 30625376)

The compound results in decreased activity of protein:
- ACHE (PMID 18070496)

The compound results in increased expression of protein:
- CCND1 (PMID 31574243)

The compound results in increased phosphorylation of protein:
- GSK3B (PMID 31574243)

Interactions in context:
- asoxime chloride inhibits the reaction [the compound results in decreased activity of ACHE protein] (PMID 8783813)
- HLo 7 inhibits the reaction [the compound results in decreased activity of ACHE protein] (PMID 8783813)
- Obidoxime Chloride inhibits the reaction [the compound results in decreased activity of ACHE protein] (PMID 8783813)
- pralidoxime inhibits the reaction [the compound results in decreased activity of ACHE protein] (PMID 8783813)
- the compound binds to and results in decreased activity of BCHE protein (PMID 20229498)
- 1,3-dihydro-1-(1-((4-(6-phenyl-1H-imidazo(4,5-g)quinoxalin-7-yl)phenyl)methyl)-4-piperidinyl)-2H-benzimidazol-2-one inhibits the reaction [the compound results in increased expression of CCND1 protein] (PMID 31574243)
- CDKN1A gene SNP affects the susceptibility to the compound (PMID 31405322)
- 1,3-dihydro-1-(1-((4-(6-phenyl-1H-imidazo(4,5-g)quinoxalin-7-yl)phenyl)methyl)-4-piperidinyl)-2H-benzimidazol-2-one inhibits the reaction [the compound results in increased phosphorylation of GSK3B protein] (PMID 31574243)
- MIR145 gene SNP affects the susceptibility to the compound (PMID 30684755)
- TNKS 3' UTR SNP results in increased susceptibility to the compound (PMID 31551201)

Effects on cell and tissue processes:
- 1,3-dihydro-1-(1-((4-(6-phenyl-1H-imidazo(4,5-g)quinoxalin-7-yl)phenyl)methyl)-4-piperidinyl)-2H-benzimidazol-2-one inhibits the reaction [the compound results in increased activation of protein kinase B activity], in Pharynx, Epithelium, Cell Line, Tumor (PMID 31574243)
- the compound results in increased activation of protein kinase B activity, in Pharynx, Epithelium, Cell Line, Tumor (PMID 31574243)
- the compound results in increased positive regulation of cell death, in Keratinocytes, Cell Line (PMID 26688254)
- the compound results in increased positive regulation of cell death, in Bronchi, Epithelial Cells, Cell Line (PMID 26688254)
- 1,3-dihydro-1-(1-((4-(6-phenyl-1H-imidazo(4,5-g)quinoxalin-7-yl)phenyl)methyl)-4-piperidinyl)-2H-benzimidazol-2-one inhibits the reaction [the compound results in increased positive regulation of cell population proliferation], in Pharynx, Epithelium, Cell Line, Tumor (PMID 31574243)
- the compound results in increased positive regulation of cell population proliferation, in Pharynx, Epithelium, Cell Line, Tumor (PMID 31574243)
- 1,3-dihydro-1-(1-((4-(6-phenyl-1H-imidazo(4,5-g)quinoxalin-7-yl)phenyl)methyl)-4-piperidinyl)-2H-benzimidazol-2-one inhibits the reaction [the compound results in increased positive regulation of G1/S transition of mitotic cell cycle], in Pharynx, Epithelium, Cell Line, Tumor (PMID 31574243)
- the compound results in increased positive regulation of G1/S transition of mitotic cell cycle, in Pharynx, Epithelium, Cell Line, Tumor (PMID 31574243)
- the compound results in increased positive regulation of telomere maintenance, in Leukocytes (PMID 32077369)
- [CDKN1A gene SNP affects the susceptibility to the compound] which results in increased positive regulation of telomere maintenance via telomere lengthening, in Leukocytes, Telomere (PMID 31405322)
- the compound results in increased positive regulation of telomere maintenance via telomere lengthening, in Leukocytes (PMID 31551201)
- the compound results in increased positive regulation of telomere maintenance via telomere lengthening, in Leukocytes, Telomere (PMID 31405322)
- [TNKS 3' UTR SNP results in increased susceptibility to the compound] which results in increased positive regulation of telomere maintenance via telomere lengthening, in Leukocytes, Telomere (PMID 31551201)
- the compound results in increased positive regulation of vacuole organization, in Keratinocytes, Cell Line (PMID 26688254)
- the compound results in increased positive regulation of vacuole organization, in Bronchi, Epithelial Cells, Cell Line (PMID 26688254)
- [MIR145 gene SNP affects the susceptibility to the compound] which affects regulation of telomere maintenance via telomere lengthening, in Leukocytes, Chromosomes, Human, Telomere (PMID 30684755)
- [the compound results in decreased expression of CDKN1A mRNA] which results in increased telomere maintenance via telomere lengthening, in Blood, Lymphocytes (PMID 28718371)
- [the compound results in decreased expression of TP53 mRNA] which results in decreased telomere maintenance via telomere lengthening, in Blood, Lymphocytes (PMID 28718371)
- the compound results in increased telomere maintenance via telomere lengthening, in Blood, Lymphocytes (PMID 28718371)

Compound: dimethoxon (MeSH C002302)
